Equation: 1,4-dihydroxy-2-naphthoate + all-trans-hexaprenyl diphosphate + H(+) = 2-demethylmenaquinol-6 + CO2 + diphosphate
Left side:
- 1,4-dihydroxy-2-naphthoate: CHEBI:11173; formula C11H7O4, charge -1; SMILES O=C([O-])c1cc(O)c2ccccc2c1O
- all-trans-hexaprenyl diphosphate [all-trans-hexaprenyl diphosphate(3−)]: CHEBI:58179; formula C30H49O7P2, charge -3; SMILES CC(C)=CCC/C(C)=C/CC/C(C)=C/CC/C(C)=C/CC/C(C)=C/CC/C(C)=C/COP(=O)([O-])OP(=O)([O-])[O-]
- H(+) [hydron]: CHEBI:15378; formula H, charge 1; SMILES [H+]
Right side:
- 2-demethylmenaquinol-6: CHEBI:84539; formula C40H56O2, charge 0; SMILES CC(C)=CCC/C(C)=C/CC/C(C)=C/CC/C(C)=C/CC/C(C)=C/CC/C(C)=C/Cc1cc(O)c2ccccc2c1O
- CO2 [carbon dioxide]: CHEBI:16526; formula CO2, charge 0; SMILES O=C=O
- diphosphate [diphosphate(3−)]: CHEBI:33019; formula HO7P2, charge -3; SMILES O=P([O-])([O-])OP(=O)([O-])O
Reaction SMILES (left to right): O=C([O-])C1=C(O)C2=C(C=CC=C2)C(O)=C1.CC(C)=CCC/C(C)=C/CC/C(C)=C/CC/C(C)=C/CC/C(C)=C/CC/C(C)=C/COP(=O)([O-])OP(=O)([O-])[O-].[H+]>>CC(C)=CCC/C(C)=C/CC/C(C)=C/CC/C(C)=C/CC/C(C)=C/CC/C(C)=C/CC1=C(O)C2=CC=CC=C2C(O)=C1.O=C=O.O=P([O-])([O-])OP(=O)([O-])O
Status: approved, chemically balanced.
Specific form of: an all-trans-polyprenyl diphosphate + 1,4-dihydroxy-2-naphthoate + H(+) = a 2-demethylmenaquinol + CO2 + diphosphate (RHEA:26478)

Enzyme classification: EC 2.5.1.74, 1,4-dihydroxy-2-naphthoate polyprenyltransferase
Gene Ontology function: GO:0046428 1,4-dihydroxy-2-naphthoate polyprenyltransferase activity
Cross-references: MetaCyc RXN-9217
Rhea entry RHEA:44800.
